# (Glc)1 (Man)2 (Cer)1
KEGG glycan G07809

Properties
* Mass: 486.4 (Cer)
* Composition: (Glc)1 (Man)2 (Cer)1

Cross-references
* CCSD
* GlyTouCan: G59594RF
* JCGGDB: JCGG-STR024612
* LipidBank: GSG2002
